Organism: Thiobacillus denitrificans (strain ATCC 25259 / T1)

Sub-pathway: dUMP from dCTP (dUTP route)
Step 1 of 2: dCTP deaminase, gene dcd (Tbd_2107), UniProt Q3SH29, EC 3.5.4.13
  dCTP + H2O + H(+) = dUTP + NH4(+) [RHEA:22680]
  Evidence for the pathway: by sequence model
Step 2 of 2: Deoxyuridine 5'-triphosphate nucleotidohydrolase, gene dut (Tbd_2586), UniProt Q3SFR7, EC 3.6.1.23
  dUTP + H2O = dUMP + diphosphate + H(+) [RHEA:10248]
  Cofactors: Mg(2+)
  Function: This enzyme is involved in nucleotide metabolism: it produces dUMP, the immediate precursor of thymidine nucleotides and it decreases the intracellular concentration of dUTP so that uracil cannot be incorporated into DNA.
  Evidence for the pathway: by sequence model

Pathway: dUMP biosynthesis (pyrimidine metabolism) in Thiobacillus denitrificans (strain ATCC 25259 / T1).
